Chorismate biosynthesis in Yersinia pestis bv. Antiqua (strain Nepal516)

Class: Metabolic intermediate biosynthesis

Sub-pathway: chorismate from D-erythrose 4-phosphate and phosphoenolpyruvate
Step 2 of 7: 3-dehydroquinate synthase, gene aroB (YPN_3913), UniProt Q1CCP0, EC 4.2.3.4
  7-phospho-2-dehydro-3-deoxy-D-arabino-heptonate = 3-dehydroquinate + phosphate [RHEA:21968]
  Cofactors: Co(2+), Zn(2+), NAD(+)
  Location: Cytoplasm
  Function: Catalyzes the conversion of 3-deoxy-D-arabino-heptulosonate 7-phosphate (DAHP) to dehydroquinate (DHQ).
  Evidence for the pathway: by sequence model
Step 3 of 7: 3-dehydroquinate dehydratase, gene aroQ (YPN_3511), UniProt Q1CDU2, EC 4.2.1.10
  3-dehydroquinate = 3-dehydroshikimate + H2O [RHEA:21096]
  Function: Catalyzes a trans-dehydration via an enolate intermediate.
  Evidence for the pathway: by sequence model
Step 4 of 7: Shikimate dehydrogenase (NADP(+)), gene aroE (YPN_3822), UniProt Q1CCY1, EC 1.1.1.25
  shikimate + NADP(+) = 3-dehydroshikimate + NADPH + H(+) [RHEA:17737]
  Function: Involved in the biosynthesis of the chorismate, which leads to the biosynthesis of aromatic amino acids. Catalyzes the reversible NADPH linked reduction of 3-dehydroshikimate (DHSA) to yield shikimate (SA).
  Evidence for the pathway: by sequence model
Step 5 of 7: Shikimate kinase 1, gene aroK (YPN_3914), UniProt Q1CCN9, EC 2.7.1.71
  shikimate + ATP = 3-phosphoshikimate + ADP + H(+) [RHEA:13121]
  Cofactors: Mg(2+)
  Location: Cytoplasm
  Function: Catalyzes the specific phosphorylation of the 3-hydroxyl group of shikimic acid using ATP as a cosubstrate.
  Evidence for the pathway: by sequence model
Step 5 of 7: Shikimate kinase 2, gene aroL (YPN_0878), UniProt Q1CLC0, EC 2.7.1.71
  shikimate + ATP = 3-phosphoshikimate + ADP + H(+) [RHEA:13121]
  Cofactors: Mg(2+)
  Location: Cytoplasm
  Function: Catalyzes the specific phosphorylation of the 3-hydroxyl group of shikimic acid using ATP as a cosubstrate.
  Evidence for the pathway: by sequence model
Step 6 of 7: 3-phosphoshikimate 1-carboxyvinyltransferase, gene aroA (YPN_2587), UniProt Q1CGG5, EC 2.5.1.19
  3-phosphoshikimate + phosphoenolpyruvate => 5-O-(1-carboxyvinyl)-3-phosphoshikimate + phosphate [RHEA:21256]
  Location: Cytoplasm
  Function: Catalyzes the transfer of the enolpyruvyl moiety of phosphoenolpyruvate (PEP) to the 5-hydroxyl of shikimate-3-phosphate (S3P) to produce enolpyruvyl shikimate-3-phosphate and inorganic phosphate.
  Evidence for the pathway: by sequence model
Step 7 of 7: Chorismate synthase, gene aroC (YPN_2195), UniProt Q1CHK6, EC 4.2.3.5
  5-O-(1-carboxyvinyl)-3-phosphoshikimate = chorismate + phosphate [RHEA:21020]
  Cofactors: FMNH2
  Evidence for the pathway: by sequence model
